Overall mechanisms involved in CNNM4 overexpression caused by APAP overdose
Restoring cellular magnesium balance through Cyclin M4 protects against acetaminophen-induced liver damage. Irene González-Recio, et al. Nat Commun. 2022;13:6816. PMC9700862, F8

In the liver, APAP overdose leads to increased expression of CNNM4 and an enrichment of its localization in the ER. Under these circumstances, reticulum stress and mitochondrial dysfunction are induced. The activity of CNNM4 is mainly influenced by its role as a magnesium effluxer. Therefore, increased CNNM4 expression reduces both mitochondrial and total cellular magnesium levels. When ER stress occurs, UPR markers, GRP78, ATF-6, PERK, pEIF2α, XBP1, and CHOP, are activated in order to solve the damage. Moreover, IRE1α pathway triggers pJNK activation in order to induce apoptosis. pJNK is translocated to mitochondria resulting in mitochondrial ROS, mitochondrial dysfunction, and consequently cell death. Another characteristic of ER stress is the Ca2+ released into the cytoplasm to induce apoptosis. Finally, inflammation markers such as TNF and IL6 are induced as a consequence of APAP overdose. Silencing of Cnnm4 in the liver was able to reduce mitochondrial dysfunction, ER stress and induce a regenerative response in the hepatocyte to overcome APAP overdose-induced necrosis. The image was created with BioRender.com.

Automatic matches of the figure's words to Homo sapiens gene names (unchecked): ATF6, ATF4, CNNM4, XBP1, TNF
Automatic matches of the figure's words to Mus musculus gene names (unchecked): Atf6, Atf4, Cnnm4, Xbp1, Tnf
